CCND3+CDK6
Organism: Homo sapiens
Identifier: complex of P30281_Q00534

Regulation collected from pathway and interaction resources:
1. Signalling regulators without a cited paper, each inhibits CCND3+CDK6: CDKN1A, CDKN2A, CDKN2B [KEGG-MEDICUS]

Intercellular roles and location: intracellular